Reaction: an unfolded protein + H(+) + ADP + phosphate = ATP + a protein + H2O
Mass and charge balanced.

The same reaction in each source database:
- MetaCyc: ATP + H2O + a protein => ADP + phosphate + H+ + an unfolded protein

Names: proteasome ATPase
EC numbers: 5.6.1.5 (proteasome ATPase)
Source identifiers: MetaCyc 3.6.4.8-RXN
MetaNetX MNXR151139
